A compound

Properties:
  Formula: C4H5N3O2
  Exact mass: 127.0382
  Mol weight: 127.10

Reactions:
  Azathioprine <=> 6-Mercaptopurine + this compound (R08234)

Pathways:
  Drug metabolism - other enzymes (map00983)

The compound described above: 1-Methyl-4-nitroimidazole
KEGG compound C16621

Cross-references:
  CAS: 3034-41-1
  PubChem: 51090947
  ChEBI: 80615
  NIKKAJI: J86.858B
